# 4,4'-diapophytoene:FAD oxidoreductase
KEGG reaction R09690

Equation
4,4'-Diapophytoene + 4 FAD <=> 4,4'-Diapolycopene + 4 FADH2

Compounds
- FAD (C00016, C27H33N9O15P2)
- FADH2 (C01352, C27H35N9O15P2)
- 4,4'-Diapophytoene (C16144, C30H48)
- 4,4'-Diapolycopene (C19797, C30H40)

Substrate-product pairs
- FAD / FADH2 (RC00126)
- 4,4'-Diapophytoene / 4,4'-Diapolycopene (RC02625)

Enzymes
- 4,4'-diapophytoene desaturase (4,4'-diapolycopene-forming) (EC 1.3.8.2)

Orthologs
- 4,4'-diapophytoene desaturase (crtN, K10209)

Comment
- 4-step reaction (see R09719+R09744+R09745+R09746)

Cross-references
- RHEA: 31394
